ZNF165 (zinc finger protein 165)
Homo sapiens, OmniPath curated transcription factor targets

Targets, with the resources that list them (3):
- PMEPA1 (prostate transmembrane protein, androgen induced 1): CollecTRI, SIGNOR; PMID 26567849
- SMAD7 (SMAD family member 7): CollecTRI, SIGNOR; PMID 26567849
- SMURF2 (SMAD specific E3 ubiquitin protein ligase 2): CollecTRI, SIGNOR; PMID 26567849
